N,N-dimethylsphingosine
Oryctolagus cuniculus, Comparative Toxicogenomics Database, MeSH C061800

Interactions in context:
- N,N-dimethylsphingosine inhibits the reaction [Tyramine results in increased activity of MAPK1 protein] (PMID 17561096)
- N,N-dimethylsphingosine inhibits the reaction [Tyramine results in increased activity of MAPK3 protein] (PMID 17561096)
